Reaction: L-arginyl-[protein] (MNXM1090164) + ATP (MNXM3) = N(omega)-phospho-L-arginyl-[protein] (MNXM1090165) + ADP (MNXM40333)
Not balanced or not checked.

The same reaction in each source database:
- Rhea: L-arginyl-[protein] + ATP = N(omega)-phospho-L-arginyl-[protein] + ADP + H(+)

Names: protein arginine kinase
EC numbers: 2.7.14.1 (protein arginine kinase)
Source identifiers: Rhea 43384
MetaNetX MNXR168335
